Curated chemical-gene interactions, Comparative Toxicogenomics Database
Organism: organism not stated

Interactions in context:
- the compound inhibits the reaction [Estradiol binds to ESR1 protein] (PMID 31289329)
- the compound inhibits the reaction [SLCO1C1 protein results in increased uptake of Thyroxine] (PMID 38761188)

Effects on cell and tissue processes:
- the compound results in increased positive regulation of intracellular estrogen receptor signaling pathway (PMID 30192161)

Compound: bisphenol AF (MeSH C583074)
